Category: osmr cytokine type 1
Organism: Homo sapiens
Source: HPMR, functional category of intercellular communication
Parent category: receptor

Members (6):
1. CSF3R, IL12RB2, IL31RA, IL6ST, LIFR, OSMR